Phosphorylated protein STE12 (Protein STE12, STE12, UniProt P13574)

Organism: Saccharomyces cerevisiae S288C
Modifications: Phosphate on STE12

Function
Binds to the DNA sequence mediating pheromone induction (called the pheromone response element = PRE) which is found in the upstream control region of several a-, alpha- and haploid-specific genes. Involved in mating of haploids and in pseudohyphae formation in diploids. - Yeast Genome

Regulation
Mitogen-activated protein kinase FUS3 activates (+) Phosphorylated protein STE12